Organism: Homo sapiens
Source: CollecTRI2
Regulator class: transcription cofactor
Content: signed links from curated resources and from text mining of abstracts (ExTRI2); counts in brackets are statements of an increase or a decrease

Activated targets (40):
- AKT1 (AKT serine/threonine kinase 1): ExTRI2; PMID 31296997
- BAX (BCL2 associated X, apoptosis regulator): ExTRI2 (3 up, 1 down); PMID 29562956, 30203243, 31322007
- BCL2 (BCL2 apoptosis regulator): ExTRI2 (3 up, 0 down); PMID 29562956, 31296997, 31322007
- CASP9 (caspase 9): ExTRI2; PMID 30203243
- CCL2 (C-C motif chemokine ligand 2): ExTRI2; PMID 31070748
- CCND1 (cyclin D1): ExTRI2 (2 up, 0 down); PMID 28205534, 31296997
- CXCL1 (C-X-C motif chemokine ligand 1): ExTRI2; PMID 31070748
- CXCL8 (C-X-C motif chemokine ligand 8): ExTRI2; PMID 31070748
- GRB2 (growth factor receptor bound protein 2): ExTRI2; PMID 25948474
- HBP1 (HMG-box transcription factor 1): ExTRI2; PMID 24092016
- HIF1A (hypoxia inducible factor 1 subunit alpha): ExTRI2; PMID 37628777
- HLX (H2.0 like homeobox): ExTRI2 (2 up, 0 down); PMID 24092016
- HSP90AB1 (heat shock protein 90 alpha family class B member 1): ExTRI2 (2 up, 0 down); PMID 24092016
- ICAM1 (intercellular adhesion molecule 1): ExTRI2; PMID 31070748
- IFNA2 (interferon alpha 2): ExTRI2; PMID 25948474
- IFNB1 (interferon beta 1): ExTRI2; PMID 37562033
- IL23A (interleukin 23 subunit alpha): ExTRI2; PMID 35145029
- IL6 (interleukin 6): ExTRI2; PMID 25948474
- ISG15 (ISG15 ubiquitin like modifier): ExTRI2; PMID 25948474
- JUN (Jun proto-oncogene, AP-1 transcription factor subunit): GOA; PMID 23077300
- JUNB (JunB proto-oncogene, AP-1 transcription factor subunit): ExTRI2; PMID 24092016
- MMP2 (matrix metallopeptidase 2): ExTRI2; PMID 30555277
- MMP9 (matrix metallopeptidase 9): ExTRI2; PMID 30555277
- MYC (MYC proto-oncogene, bHLH transcription factor): ExTRI2; PMID 30203243
- PDGFRB (platelet derived growth factor receptor beta): ExTRI2; PMID 24092016
- PRR13 (proline rich 13): ExTRI2 (2 up, 0 down); PMID 24092016
- RAF1 (Raf-1 proto-oncogene, serine/threonine kinase): ExTRI2; PMID 25948474
- RELA (RELA proto-oncogene, NF-kB subunit): ExTRI2; PMID 31322007
- SELE (selectin E): ExTRI2; PMID 31070748
- SOCS3 (suppressor of cytokine signaling 3): ExTRI2; PMID 32404352
- SPHK1 (sphingosine kinase 1): ExTRI2; PMID 30555277
- SPI1 (Spi-1 proto-oncogene): ExTRI2 (2 up, 0 down); PMID 24092016
- STAT3 (signal transducer and activator of transcription 3): ExTRI2 (4 up, 0 down); PMID 31668806, 37628777, 30555277
- TNF (tumor necrosis factor): ExTRI2; PMID 31070748
- TNFRSF13B (TNF receptor superfamily member 13B): ExTRI2 (2 up, 0 down); PMID 24092016
- TNFRSF13C (TNF receptor superfamily member 13C): ExTRI2 (2 up, 0 down); PMID 24092016
- TP53 (tumor protein p53): ExTRI2 (2 up, 0 down); PMID 30203243
- TRAF3IP2 (TRAF3 interacting protein 2): ExTRI2; PMID 25948474
- VCAM1 (vascular cell adhesion molecule 1): ExTRI2; PMID 31070748
- VEGFA (vascular endothelial growth factor A): ExTRI2; PMID 30555277

Repressed targets (4):
- DCTN6 (dynactin subunit 6): ExTRI2; PMID 31296997
- IL17A (interleukin 17A): ExTRI2; PMID 25948474
- PTEN (phosphatase and tensin homolog): ExTRI2 (0 up, 3 down); PMID 31296997, 33982666
- NOS2 (nitric oxide synthase 2): ExTRI2; PMID 32404352

Targets with no sign in the literature, given a positive sign by the database's default rules (2):
- IFNA1 (interferon alpha 1): ExTRI2; PMID 30150992
- ZEB2 (zinc finger E-box binding homeobox 2): ExTRI2; PMID 30728039, 36978192

Regulator: TRIM14 (tripartite motif containing 14)
